Defective GALT can cause GALCT

Organism: Homo sapiens
Source: Reactome R-HSA-5609978

Parent pathway: Diseases associated with glycosylation precursor biosynthesis

Galactose-1-phosphate uridylyltransferase (GALT) is one of the enzymes involved in galactose metabolism in the Leloir pathway. GALT catalyses the transfer of uridine monophosphate (UMP) from UDP-glucose (UDP-Glc) to galactose-1-phosphate (Gal1P) to form UDP-galactose (UDP-Gal) and glucose 1-phosphate. Defects in GALT can cause Galactosemia (GALCT; MIM:230400), an autosomal recessive disorder of galactose metabolism presenting in neonatals that causes jaundice, cataracts and mental retardation (Bosch 2006).
Evidence (PubMed): 16838075

Steps:

Step 1. Defective GALT does not transfer UMP to Gal1P
Galactose-1-phosphate uridylyltransferase (GALT) is one of the enzymes involved in galactose metabolism in the Leloir pathway. GALT catalyses the transfer of uridine monophosphate (UMP) from UDP-glucose (UDP-Glc) to galactose-1-phosphate (Gal1P) to form UDP-galactose (UDP-Gal). Defects in GALT can cause Galactosemia (GALCT; MIM:230400), an autosomal recessive disorder of galactose metabolism presenting in neonatals that causes jaundice, cataracts, and mental retardation. Q188R, K285N are the most common mutations in US Caucasians (Reichardt et al. 1991, Elsas et al. 1994). S135L is the most common mutation of the American black population (Lai et al. 1996). Protein misfolding is likely to be the underlying molecular cause in the majority of cases (McCorvie et al. 2013).
Failed reaction: it does not take place, and no products form. Normal inputs: Gal1P + UDP-Glc
Takes place in: cytosol
Defective catalyst: GALT mutants, lacking its normal UDP-glucose:hexose-1-phosphate uridylyltransferase activity (EC 2.7.7.12)
Where:
  Gal1P = alpha-D-galactose 1-phosphate
  UDP-Glc = UDP-alpha-D-glucose(2-)
  GALT mutants = any of GALT K285N, GALT Q188R, GALT S135L
Evidence (PubMed): 8198125, 1897530, 8551426, 23583749

Participating genes (1): GALT